Pathway figure: Signaling pathways involved in MSC-mediated therapeutic strategies in the eye
Paper: Cellular Reparative Mechanisms of Mesenchymal Stem Cells for Retinal Diseases. Suet Lee Shirley Ding, et al. Int J Mol Sci. 2017 Aug;18(8):1406. PMC5577990, F3

Caption: The signaling pathways involved in MSC-mediated therapeutic strategies in the eye. The cell death machinery involves (1–2) the binding of Fas/Fas ligand, which assembles Fas-Associated protein with Death Domain (FADD) to form a docking site for pro-caspase 8. This event initiates the (3–4) crosslinking of pro-caspase 8 to FADD and activates caspase 8. Activated caspase 8 (5) induces the conversion of pro-caspase 3 into caspase 3 which are essential for the initiation of cell apoptosis. The MSCs cellular reparative action can be exerted (6–7) by the release of its beneficial trophic factors, including IL-6 which could further promote the migration of MSCs towards site of injury. The binding of IL-6 on MSCs will activate Phosphatidylinositol-3-Kinase (PI3-K)/Akt signaling pathway. (8–10) The phosphorylated Akt then induces X-linked Inhibitor of Apoptosis Protein (XIAP) phosphorylation leading to inhibition of caspase 3 activity. The immunomodulatory action of MSCs can be depicted through (11–13) MSCs secretion of nitric oxide, which hampers Signal Transducer Activator-of-Transcription 5 (STAT5) phosphorylation and progressively leads to attenuation of T cell proliferation. The alleviation of T cell activity can be modulated through (14–15) the expression of Fas ligand on MSC cell surface. This creates binding site for Fas protein, in which induces MSCs secretion of Monocyte Chemotactic Protein-1 (MCP-1) protein. (16–17) The secreted proteins subsequently attract and induced apoptosis of activated T cells. (18–20) Accumulation of apoptotic T cells further stimulate macrophage to release Transforming Growth Factor-beta (TGF-β) and subsequently recruit regulatory T cells. The regulatory T cells could also convert cytotoxic T cells into regulatory T cells. In addition, (21–22) MSCs also secrete Thrombospondin type-1 (TSP-1) proteins to suppress Cluster of Differentiation 3 (CD3)/T cell receptor-mediated T cell proliferation. (23–24) The released TSP-1 proteins activate TGF-β activity to initiate vascular endothelial cell remodeling. MSC cell differentiation is not mentioned in this figure.
